Relations of Homo sapiens ACADS in KEGG, through Pathway Commons
The pairs below are inferred automatically from reactions and complexes. Any citations are for those, not for the pair itself.

ACADS catalyses a step that follows the step catalysed by CH25H; FADS2; GPD2; HMOX1; HMOX2; RETSAT; SCD5 [PMID 2565344, 3035565, 8076640, 9620315, 20195903, 20490924]; SRD5A3.
ACADS catalyses a step that precedes the step catalysed by CH25H; FADS2; GPD2; RETSAT; SCD5; SRD5A3.